asperphenamate
Homo sapiens, Comparative Toxicogenomics Database, MeSH C014343

Interactions in context:
- asperphenamate analog binds to and results in decreased activity of CTSL protein (PMID 30253340)
- asperphenamate analog binds to and results in decreased activity of CTSS protein (PMID 30253340)

Effects on cell and tissue processes:
- asperphenamate analog results in increased negative regulation of cell migration, in Breast, Cell Line, Tumor (PMID 30253340)
